Text mining of the figure suggests these Homo sapiens genes: EGF, EGFR, GAB1, STAT3, PTEN, MTOR, SHE, GRB2, SPRY2

Caption: Activation of alternative roots after tyrosine kinase inhibitor administration. (A) After a short period of response to EGFR tyrosine kinase inhibitors, there is resistance to treatment by MET overactivation. (B) EGFR and MET inhibition activate the NF-kB pathway, followed by FGFR autocrine activation and cell survival. (C) Resistance to EGFR, PDGFR, and IGFR tyrosine kinase inhibitors by the compensatory secretion of IGF/insulin. (D) MET inhibition induces STAT3, EGFR, FGFR, and mTOR activation. Sharp arrows (→) represent stimulation while blunt arrows (┴) indicate inhibition
Paper: Redundancy in Growth Factor Receptor Signaling in Adult Astrocytoma Resistance to Small-Molecule Tyrosine Kinase Inhibitors. Roxana Radu, et al. Int J Mol Sci. 2026 Feb;27(3). PMC12897831, F1
Pathway figure: Activation of alternative roots after tyrosine kinase inhibitor administration
